Pathway figure: Targeting ubiquitin-dependent degradation of CDK inhibitors
Paper: Signaling Pathways that Control Cell Proliferation. Robert J. Duronio, et al. Cold Spring Harb Perspect Biol. 2013 Mar;5(3):a008904. PMC3578363, Figure 4
Automatic matches of the figure's words to Homo sapiens gene names (unchecked): CDK2, CUL1, SKP1, SKP2, AN

Caption: Targeting ubiquitin-dependent degradation of CDK inhibitors. The p21 family of CKIs is regulated by the ubiquitin–proteasome pathway. In many cases, this involves phosphorylation of these CKIs. Phosphorylated CKIs are recognized by F-box proteins such as Cdc4 in budding yeast or SKP2 in human cells, which, through the SKP1 linker protein, recruits the CKI substrate to the SCF E3 ligase for ubiquitylation.
